XMP biosynthesis via salvage pathway in Bacillus licheniformis (strain ATCC 14580 / DSM 13 / JCM 2505 / CCUG 7422 / NBRC 12200 / NCIMB 9375 / NCTC 10341 / NRRL NRS-1264 / Gibson 46)

Class: Purine metabolism

Sub-pathway: XMP from xanthine
Step 1 of 1: Xanthine phosphoribosyltransferase, gene xpt (BLi02348), UniProt Q65I86, EC 2.4.2.22
  XMP + diphosphate = xanthine + 5-phospho-alpha-D-ribose 1-diphosphate [RHEA:10800]
  Location: Cytoplasm
  Evidence for the pathway: by sequence model
